Cox6a1 (MGI:MGI:103099)
Organism: Mus musculus
Type: Gene Ontology causal activity model

Other statements:
- Cox6a1 (located in mitochondrion (part of brain)) [high throughput direct assay: PMID 14651853]
- Cox6a1 (located in mitochondrion (part of heart)) [high throughput direct assay: PMID 14651853]
- Cox6a1 (located in mitochondrion (part of liver)) [high throughput direct assay: PMID 14651853]
- Cox6a1 (located in mitochondrion (part of metanephros)) [high throughput direct assay: PMID 14651853]
- Cox6a1 (located in mitochondrion) [high throughput direct assay: PMID 18614015]